Organism: Mus musculus
Assembly: Heterodimer

Components:
Rxrb (Retinoic acid receptor RXR-beta, UniProt P28704), 1 copy
Nr1h2 (Oxysterols receptor LXR-beta, UniProt Q60644), 1 copy

Ligands: 9-cis-retinoic acid (CHEBI:50648); oxysterol (CHEBI:53030)
Evidence: biological system reconstruction evidence based on orthology evidence used in manual assertion (ECO:0005544)
References: PMID 25271621, PMID 27011007

Complex: RXRbeta-LXRbeta nuclear hormone receptor complex
Complex Portal accession: CPX-706
Also called: NR2B2-NR1H2 complex

Member of the nuclear receptor (NR) family of ligand-regulated transcription factor complexes controlling the expression of numerous genes with a role in cellular differentiation, proliferation and apoptosis. Liver X receptors (LXR) function as transcription factors that mediate cholesterol, glucose and lipid metabolism and reverse cholesterol transport. The 9-cis retinoic acid receptor (retinoid X receptor, RXR) is an important member of the nuclear receptor family because it forms heterodimers with many other receptors, including the all-trans retinoic acid receptor (RAR). The effects of ligands on LXR, RXR, and other NRs are mediated through the ligand-binding domain (LBD). Upon ligand binding, the LBD undergoes a conformational change that results in the release of corepressors, the recruitment of coactivators, and the activation of transcription.

Properties: All RXR heterodimers cooperatively bind response elements composed of two hexameric half-sites arranged in a direct repeat configuration with characteristic inter-half-site spacings of 1-5 base-pairs (known as DR1-DR5, respectively), giving the complex specificity for a 12-mer motif. DR motifs are asymmetric and can be read in one direction only. RXR and partner NR first dimerize, then bind to the DNA which involves polar functional groups in the minor grooves of DNA, as well as a well-ordered hydration spine associating with the DNA structure. A minor groove compression at the protein-protein junction is also electrostatically favorable. RXR-LXR complexes preferentially bind DR4. RXR and partner NR first dimerize, then bind to the DNA which involves polar functional groups in the minor grooves of DNA, as well as a well-ordered hydration spine associating with the DNA structure. A minor groove compression at the protein-protein junction is also electrostatically favorable. The LBDs share a common, mainly alpha-helical, fold that embeds a hydrophopic ligand-binding pocket. Ligands can affect the conformation of the ligand-dependent activation function 2 (AF-2) residing in the C-terminal alpha helix. An agonist allows this alpha helix to cover the ligand-binding pocket, thereby providing one of the sides in the coactivator-binding pocket. Conversely, an antagonist induces a conformation change blocking the coactivator-binding site and/or leading to recruitment of corepressors.

Gene Ontology: positive regulation of transcription from RNA polymerase II promoter (GO:0045944); retinoic acid binding (GO:0001972); DNA-binding transcription factor activity, RNA polymerase II-specific (GO:0000981); mRNA transcription from RNA polymerase II promoter (GO:0042789); retinoic acid-responsive element binding (GO:0044323); oxysterol binding (GO:0008142); RNA polymerase II transcription factor complex (GO:0090575); hormone-mediated signaling pathway (GO:0009755)